B3galt2 (MGI:MGI:1349461)
GO-CAM causal activity model. Organism: Mus musculus.

Annotated activities:
- B3galt2 has N-acetyl-beta-D-glucosaminide beta-(1,3)-galactosyltransferase activity [PMID 9417047]
- B3galt2 acts causally upstream of or within oligosaccharide biosynthetic process [PMID 9417047]